Complex: PRKCZ-PDPK1-PRG2 complex
Species: Homo sapiens
Database: CORUM
Functions: phosphatidylinositol 3-kinase regulator activity
Cell line: Human embryonic kidney (293) cells
Purification: coimmunoprecipitation
Reference: PMID 9748166

Subunits (3):
- PRG2 (proteoglycan 2, pro eosinophil major basic protein): Bone marrow proteoglycan
- PDPK1 (3-phosphoinositide dependent protein kinase 1): 3-phosphoinositide-dependent protein kinase 1
- PRKCZ (protein kinase C zeta): Protein kinase C zeta type
